# 3'-phosphoadenylyl-sulfate:alpha,alpha-trehalose 2-sulfotransferase
KEGG reaction R10971

[Equation]
3'-Phosphoadenylyl sulfate + alpha,alpha-Trehalose <=> Adenosine 3',5'-bisphosphate + 2-Sulfotrehalose

[Compounds]
- 3'-Phosphoadenylyl sulfate (C00053, C10H15N5O13P2S)
- Adenosine 3',5'-bisphosphate (C00054, C10H15N5O10P2)
- alpha,alpha-Trehalose (C01083, C12H22O11)
- 2-Sulfotrehalose (C20985, C12H22O14S)

[Substrate-product pairs]
- 3'-Phosphoadenylyl sulfate / Adenosine 3',5'-bisphosphate (RC00007)
- alpha,alpha-Trehalose / 2-Sulfotrehalose (RC00231)

[Enzymes]
- trehalose 2-sulfotransferase (EC 2.8.2.37)

[Orthologs]
- trehalose 2-sulfotransferase (stf0, K21014)

[Cross-references]
- RHEA: 41611
